Organism: Streptococcus pneumoniae (strain Hungary19A-6)

Sub-pathway: D-alanine from L-alanine
Step 1 of 1: Alanine racemase, gene alr (SPH_1802), UniProt B1I755, EC 5.1.1.1
  L-alanine = D-alanine [RHEA:20249]
  Cofactors: pyridoxal 5'-phosphate
  Function: Catalyzes the interconversion of L-alanine and D-alanine. May also act on other amino acids.
  Evidence for the pathway: by sequence model

Pathway: D-alanine biosynthesis (amino-acid biosynthesis) in Streptococcus pneumoniae (strain Hungary19A-6).
